Organism: Homo sapiens

Regulation collected from pathway and interaction resources:
AR (Androgen receptor) regulates transcription of [this gene product] [HTRIdb; PMID 20610535]
hsa-miR-6807-5p targets the mRNA of [this gene product] [miRTarBase; PMID 34790668]

Intercellular roles and location: ecm, intracellular, transmembrane, transmembrane predicted

Target: TMT1A
Identifier: Q9H8H3
Protein name: Thiol S-methyltransferase TMT1A